Organism: Methylobacillus flagellatus (strain ATCC 51484 / DSM 6875 / VKM B-1610 / KT)

Member: 2-dehydro-3-deoxyphosphooctonate aldolase, gene kdsA (Mfla_1910), UniProt Q1H010, EC 2.5.1.55
  D-arabinose 5-phosphate + phosphoenolpyruvate + H2O = 3-deoxy-alpha-D-manno-2-octulosonate-8-phosphate + phosphate [RHEA:14053]
  Location: Cytoplasm
  Evidence for the pathway: by sequence model
Member: 3-deoxy-manno-octulosonate cytidylyltransferase, gene kdsB (Mfla_2087), UniProt Q1GZI3, EC 2.7.7.38
  3-deoxy-alpha-D-manno-oct-2-ulosonate + CTP = CMP-3-deoxy-beta-D-manno-octulosonate + diphosphate [RHEA:23448]
  Location: Cytoplasm
  Function: Activates KDO (a required 8-carbon sugar) for incorporation into bacterial lipopolysaccharide in Gram-negative bacteria.
  Evidence for the pathway: by sequence model

Pathway: lipopolysaccharide biosynthesis (bacterial outer membrane biogenesis) in Methylobacillus flagellatus (strain ATCC 51484 / DSM 6875 / VKM B-1610 / KT).
